Purine metabolsm in Acetobacter fabarum
Subsystem of Ankrah2021 - Genome scale metabolic model of Drosophila gut microbe Acetobacter fabarum (BioModels MODEL2002040002), a genome-scale metabolic model of Acetobacter fabarum. It holds 1 reaction and 1 gene.

reaction | equation | compartment | EC | gene rule | PMID
ADPT: Adenine phosphoribosyltransferase | Adenine + 5-Phospho-alpha-D-ribose 1-diphosphate → AMP + Diphosphate | cytoplasm | 2.4.2.7 | HK20_07475 | -